Promoting cell proliferation and repressing differentiation
mTOR supports long-term self-renewal and suppresses mesoderm and endoderm activities of human embryonic stem cells. Jiaxi Zhou, et al. Proc Natl Acad Sci U S A. 2009 May 12;106(19):7840-7845. PMC2683106, Fig. 5

mTOR supports hESC long-term self-renewal by promoting cell proliferation and repressing differentiation: A model. mTOR responds to extrinsic factors such as bFGF, MEF-CM, and KSR, integrates and transmits pluripotency-supporting signals. Activation of mTOR inhibits the Wnt signaling pathway, which combines with unidentified mechanisms (dotted line; question mark) to repress the transcriptional activity of MIXL1, Brachyury (T gene), EBF2 and PITX2 in hESCs. Repression of the developmental genes is necessary for the stability of the OCT-4/SOX2/NANOG circuitry. mTOR also suppresses growth inhibitory molecules including Cyclin G2 and PDCD4 and thus promotes cell proliferation.

Text mining of the figure suggests these Homo sapiens genes: CCNG2, MTOR, PDCD4, MIXL1, PITX2, EBF2, SOX2
